# Bupivacaine (PW126523)

Organism: Homo sapiens
Category: Drug Action

## Summary
Bupivacaine is a local anesthetic for surgery, most commonly for oral or obstetrical procedures. It is adminstered via intrathecal injection or directly to the wound site. Bupivacaine does this through blocking the generation of action potential through increasing the threshold for activation. This in turn slows the propagation of the nerve impulse prevents the depolarization by binding to the intracellular portion of the sodium channels and blocking the ions influx into the neurons. Bupivacaine can also potentially bind to prostaglandin E2 receptors, subtype EP1 that stops the production of prostaglandins, reduce fever, inflammation and hyperalgesia. It is metabolized by the liver via glucuronic acid into the metabolite of 2,6-pipecoloxylidine by cytochrome P450 3A4. It is excreted via urine mainly unchanged.

## Proteins
Voltage-dependent P/Q-type calcium channel subunit alpha-1A (CACNA1A, O00555); Voltage-dependent L-type calcium channel subunit beta-1 (CACNB1, Q02641); Voltage-dependent calcium channel subunit alpha-2/delta-2 (CACNA2D2, Q9NY47); Ryanodine receptor 2 (RYR2, Q92736); Tropomyosin alpha-1 chain (TPM1, P09493); Tropomyosin beta chain (TPM2, P07951); Sodium channel protein type 5 subunit alpha (SCN5A, Q14524); Potassium voltage-gated channel subfamily D member 3 (KCND3, Q9UK17); Kv channel-interacting protein 2 (KCNIP2, Q9NS61); Potassium voltage-gated channel subfamily E member 2 (KCNE2, Q9Y6J6); Potassium voltage-gated channel subfamily H member 2 (KCNH2, Q12809); Putative Dol-P-Glc:Glc(2)Man(9)GlcNAc(2)-PP-Dol alpha-1,2-glucosyltransferase (ALG10B, Q5I7T1); Potassium voltage-gated channel subfamily KQT member 1 (KCNQ1, P51787); Potassium voltage-gated channel subfamily E member 1 (KCNE1, P15382); ATP-binding cassette sub-family C member 8 (ABCC8, Q09428); ATP-sensitive inward rectifier potassium channel 8 (KCNJ8, Q15842); ATP-sensitive inward rectifier potassium channel 11 (KCNJ11, Q14654); ATP-binding cassette sub-family C member 9 (ABCC9, O60706); Inward rectifier potassium channel 2 (KCNJ2, P63252); Inward rectifier potassium channel 4 (KCNJ4, P48050); Potassium voltage-gated channel subfamily A member 5 (KCNA5, P22460); Disks large homolog 1 (DLG1, Q12959); G protein-activated inward rectifier potassium channel 1 (KCNJ3, P48549); G protein-activated inward rectifier potassium channel 4 (KCNJ5, P48544); Potassium channel subfamily K member 1 (KCNK1, O00180); Potassium/sodium hyperpolarization-activated cyclic nucleotide-gated channel 4 (HCN4, Q9Y3Q4); Voltage-dependent T-type calcium channel subunit alpha-1H (CACNA1H, O95180); Voltage-dependent T-type calcium channel subunit alpha-1G (CACNA1G, O43497); cAMP-dependent protein kinase catalytic subunit alpha (PRKACA, P17612); cAMP-dependent protein kinase type I-alpha regulatory subunit (PRKAR1A, P10644)

## Compounds and other labels in the diagram
Bupivacaine; Sodium; Troponin

## References
PMID 30422478, PMID 373511